# dnaA regulon

Organism: Escherichia coli str. K-12 substr. MG1655
Source: Abasy Atlas

Activated targets (1):
- polA (b3863), DNA polymerase I, 5' --> 3' polymerase, 5' --> 3'  and 3' --> 5' exonuclease: strong evidence

Repressed targets (7):
- yjeV (b4670), small protein: strong evidence
- recN (b2616), protein used in recombination and DNA repair: strong evidence
- guaB (b2508), GuaB: strong evidence
- guaA (b2507), GMP synthetase: strong evidence
- rpoH (b3461), RNA polymerase, sigma 32 (sigma H) factor: strong evidence
- uvrB (b0779), DNA repair; excision nuclease subunit B: strong evidence
- aldA (b1415), AldA: strong evidence

Targets with both effects (6):
- nrdA (b2234), ribonucleoside diphosphate reductase 1, α subunit: strong evidence
- nrdB (b2235), ribonucleoside diphosphate reductase 1, β subunit, ferritin-like: strong evidence
- recF (b3700), ssDNA and dsDNA binding,  ATP binding: strong evidence
- dnaA (b3702), chromosomal replication initiator protein DnaA; DNA-binding transcriptional dual regulator: strong evidence
- yfaE (b2236), 2Fe-2S cluster-containing protein involved in diferric-tyrosyl radical cofactor maintenance: strong evidence
- dnaN (b3701), DnaN: strong evidence

Regulator gene: b3702, chromosomal replication initiator protein DnaA
